# NFIA
Type: protein
Organism: Homo sapiens
Identifier: Q12857
Protein name: Nuclear factor 1 A-type

Targets:
- NFIA up-regulates the quantity of EPHA4 by transcriptional regulation. PMID 31838646
- NFIA up-regulates the quantity of EPHA5 by transcriptional regulation. PMID 31838646
- NFIA up-regulates the quantity of EPHA8 by transcriptional regulation. PMID 31838646
- NFIA increases the expression of MYOD1 by transcriptional regulation. PMID 32991581
- NFIA increases the expression of MYOG by transcriptional regulation. PMID 32991581
- NFIA up-regulates the quantity of NEUROD1 by transcriptional regulation. PMID 31838646
- NFIA up-regulates the quantity of NEUROD4 by transcriptional regulation. PMID 31838646
- NFIA up-regulates the quantity of NFIX by transcriptional regulation. PMID 29106906
- NFIA up-regulates the quantity of RBFOX3 by transcriptional regulation. PMID 31838646
- NFIA up-regulates the quantity of ROBO1 by transcriptional regulation. PMID 31838646
- NFIA up-regulates the quantity of SLIT1 by transcriptional regulation. PMID 31838646
- NFIA down-regulates the quantity of ANOS1 by transcriptional regulation. PMID 31838646
- NFIA down-regulates the quantity of ETV5 by transcriptional regulation. PMID 31838646
- NFIA down-regulates the quantity of FOXO6 by transcriptional regulation. PMID 31838646
- NFIA down-regulates the quantity of GAS6 by transcriptional regulation. PMID 31838646
- NFIA down-regulates the quantity of ID3 by transcriptional regulation. PMID 31838646
- NFIA down-regulates the quantity of WNT5A by transcriptional regulation. PMID 31838646